MNXR130092: lactoylglutathione lyase

Reaction: (R)-S-Mandeloylglutathione (MNXM163996) = Glutathione-phenylglyoxal hemithioacetal (MNXM164811)
Not balanced or not checked.
EC numbers: 4.4.1.5 (lactoylglutathione lyase)

The same reaction in each source database:
- SABIO-RK 10840: Glutathione-phenylglyoxal hemithioacetal = (R)-S-Mandeloylglutathione
